Metabolites, metabolic pathways and related metabolic genes that play the roles in pyroptosis
Crosstalk between metabolism and cell death in tumorigenesis. Shichao Yang, et al. Mol Cancer. 2024;23(NA). PMC10993426, F4

Metabolites, metabolic pathways and related metabolic genes that play the roles in pyroptosis. NLRP3 plays an important role in the process of pyroptosis, which inhibition of NLRP3 will lead to the downregulation of pyroptosis. LDLR inhibits pyroptosis by mediating NLRP3. DHA promotes pyroptosis through affecting caspase1, and FABP4 exert the same effect through activating GSDMD. GPX4 inhibit pyroptosis by affecting the processing of GSDMD by caspase11, respectively. The red boxes represent negative regulators and the green boxes represent positive regulators

Possible Homo sapiens genes, matched automatically to the figure's text: LDLR, IL18, NLRP3, FABP4, GPX4, GSDMD
